FAM216A (Homo sapiens): relations recorded in Comparative Toxicogenomics Database
Gene-to-gene relations here were derived automatically, often by joining two papers through a shared chemical. They need not mean that one gene acts on the other.

FAM216A has its expression controlled by NOG [PMID 27188386].
FAM216A is affected by 17beta-estradiol [PMID 31614463]; 2,3,7,8-tetrachlorodibenzodioxine [PMID 20106945, 22298810, 22903824]; 2-palmitoylglycerol [PMID 37199045]; Aflatoxin B2 alpha [PMID 30157460]; T-2 toxin [PMID 31863870]; acrolein [PMID 32699268]; acrylamide [PMID 32763439]; all-trans-retinoic acid [PMID 21934132, 33167477]; alpha-pinene [PMID 32699268]; benzo[a]pyrene [PMID 20064835]; bisphenol A [PMID 29275510]; calcitriol [PMID 21592394]; cobalt dichloride [PMID 19320972]; copper(II) sulfate [PMID 19549813]; coumestrol [PMID 19167446]; cyclosporin A [PMID 20106945, 25562108, 27989131]; dexamethasone [PMID 12782123]; dorsomorphin [PMID 27188386]; ethyl methanesulfonate [PMID 23649840]; methyl methanesulfonate [PMID 23649840]; ozone [PMID 32699268]; phenylmercury acetate [PMID 26272509, 27188386]; quercitrin [PMID 25193878]; temozolomide [PMID 31758290]; testosterone [PMID 21592394].
FAM216A is affected by urethane [PMID 28818685]; valproic acid [PMID 23179753, 25979313, 27188386, 28001369]; volatile organic compound [PMID 32699268].